CY 208-243
organism not stated, Comparative Toxicogenomics Database, MeSH C054531

Interactions in context:
- CY 208-243 binds to and results in increased activity of DRD1 protein (PMID 1681090, 1977176, 7901395)
